SLX9 (SGD:S000003313)
GO-CAM causal activity model. Organism: Saccharomyces cerevisiae S288C.

Annotated activities:
- SLX9 has G-quadruplex DNA binding [direct assay: PMID 31067825]
- SLX9 acts in maturation of SSU-rRNA from tricistronic rRNA transcript (SSU-rRNA, 5.8S rRNA, LSU-rRNA) [mutant phenotype: PMID 17018574]
- SLX9 acts in ribosomal small subunit export from nucleus [mutant phenotype: PMID 22956913]
Other statements:
- SLX9 (located in nucleolus) [high throughput direct assay: PMID 14562095]
- SLX9 (located in nucleus) [high throughput direct assay: PMID 14562095]
- SLX9 (part of 90S preribosome) [direct assay: PMID 17018574]
- SLX9 (part of preribosome, small subunit precursor) [direct assay: PMID 17018574]
- maturation of SSU-rRNA from tricistronic rRNA transcript (SSU-rRNA, 5.8S rRNA, LSU-rRNA)